EC 4.2.1.7: altronate dehydratase (BRENDA)
Reaction: D-altronate = 2-dehydro-3-deoxy-D-gluconate + H2O
Class: Lyases > Carbon-oxygen lyases > Hydro-lyases
Synonyms: dehydratase, altronate, Altronic acid hydratase
BRENDA pathways: degradation of sugar acids
KEGG pathways: Pentose and glucuronate interconversions
MetaCyc pathways: D-galacturonate degradation I

Protein:
- Escherichia coli [Robert-Baudouy 1982, Dreyer 1987, Smiley 1960]

Natural substrates and products:
- D-altronate -> ? (the enzyme is involved in the galacturonate branch of the hexuronate pathway); Escherichia coli [Robert-Baudouy 1982]

Substrates and products:
- D-altronate -> 2-dehydro-3-deoxy-D-gluconate + H2O; Escherichia coli [Robert-Baudouy 1982, Dreyer 1987]
- D-altronate => 2-dehydro-3-deoxy-D-gluconate + H2O; Escherichia coli [Smiley 1960]

Metals and ions:
- Fe2+ (best activation at 0.8 mM); Escherichia coli [Robert-Baudouy 1982]
- Fe2+ (low concentrations required, inhibition above 2 mM. Upon activation the enzyme incorporates a single Fe atom. The incorporated iron is losely bound. Synergistic activation in presence of both, Mg2+ and Mn2+); Escherichia coli [Dreyer 1987]
- Fe2+ (optimal activation at 0.2 mM or greater); Escherichia coli [Smiley 1960]
- Mn2+ (activates, synergistic activation in presence of both, Mg2+ and Mn2+. Mn2+ appears to be a constituent of the enzyme active center); Escherichia coli [Dreyer 1987]

Activators (+):
- 2-mercaptoethanol (sulfhydryl compounds required, 50 mM 2-mercaptoethanol in presence of 0.8 mM FeSO4 is optimal); Escherichia coli [Robert-Baudouy 1982]
- Cys (increases activity); Escherichia coli [Smiley 1960]

Inhibitors (-):
- 1,10-phenanthroline; Escherichia coli [Dreyer 1987]
- alpha-picolinate; Escherichia coli [Dreyer 1987]
- D-arabonate (competitive); Escherichia coli [Robert-Baudouy 1982]
- D-glucarate (weak); Escherichia coli [Robert-Baudouy 1982]
- EDTA; Escherichia coli [Dreyer 1987, Smiley 1960]
- Fe2+ (low concentrations required, inhibition above 2 mM); Escherichia coli [Dreyer 1987]
- iodoacetate; Escherichia coli [Dreyer 1987]
- nitrilotriacetic acid; Escherichia coli [Dreyer 1987]
- PCMB; Escherichia coli [Smiley 1960]

KM:
- 0.8 mM for D-altronate; Escherichia coli [Robert-Baudouy 1982]

Subunits:
- x * 53000, SDS-PAGE; Escherichia coli [Dreyer 1987]

Molecular weight:
- 53000 Da (x * 53000, SDS-PAGE); Escherichia coli [Dreyer 1987]

pH optimum:
- 7-8.2; Escherichia coli [Smiley 1960]
- 7.5; Escherichia coli [Dreyer 1987]
- 8.3; Escherichia coli [Robert-Baudouy 1982]

pH range:
- 6.5-8.6 (about 20% of maximal activity at pH 6.5 and at pH 8.6); Escherichia coli [Dreyer 1987]

pH stability:
- 7 (dialysis below pH 7 inactivates); Escherichia coli [Smiley 1960]

Thermal stability:
- 59 °C (half-life: 4 min); Escherichia coli [Robert-Baudouy 1982]

Stability:
- addition of high concentrations, 0.1 M, of Cys or mercaptoethanol and maintenance in pH range pH 7.0-8.0 stabilizes throughout purification; Escherichia coli [Smiley 1960]
- freezing, agitation or stirring in the presence of air or dialysis at pH levels below pH 7.0 inactivates; Escherichia coli [Smiley 1960]
- sulfhydryl compounds stabilize; Escherichia coli [Robert-Baudouy 1982]

Storage:
- 0-5°C, loss of activity after 2-3 weeks; Escherichia coli [Smiley 1960]
- 4°C, crude extract, enzyme retains 90% of its initial activity; Escherichia coli [Robert-Baudouy 1982]

References:
[Robert-Baudouy 1982] Robert-Baudouy, J.; Jimeno-Abendano, J.; Stoeber, F. D-Mannonate and D-altronate dehydratases of Escherichia coli K12 (1982), Methods Enzymol., 90, 288-294.
[Dreyer 1987] Dreyer, J.L. The role of iron in the activation of mannonic and altronic acid hydratases, two Fe-requiring hydro-lyases (1987), Eur. J. Biochem., 166, 623-630.
[Smiley 1960] Smiley, J.D.; Ashwell, G. Uronic acid metabolism in bacteria. III. Purification and properties of D-altronic acid and D-mannonic acid dehydrases in Escherichia coli (1960), J. Biol. Chem., 235, 1571-1575.